Increased microRNA expression leads to Decreased SIRT1 expression
Key event relationship 2610, AOP-Wiki
Upstream event: Increased microRNA expression
Downstream event: Decreased SIRT1 expression

Taxa (evidence): human (high), human and other cells in culture (high), mice (moderate)
Life stages: Adult, reproductively mature (moderate)
Sex: Female (high)

Part of:
- DNA damage and mutations leading to Metastatic Breast Cancer (AOP 443)

Description:
Upstream event: Increased, miRNA
Downstream event: SIRT1, Reduced
The described Key Event Relationship (KER) outlines a sequence of events involving microRNA (miRNA) regulation and its downstream consequences. The upstream event is characterized by "Increased miRNA," indicating an elevation in the levels of miRNA molecules within the cell. miRNAs are small non-coding RNA molecules that play a role in post-transcriptional gene regulation by targeting messenger RNAs (mRNAs) for degradation or translational repression.
The downstream event in this KER is "SIRT1 Reduced," which suggests a reduction in the levels or activity of the protein SIRT1. SIRT1 is a member of the sirtuin family of proteins involved in various cellular processes, including DNA repair, metabolism, and stress response. The miRNAs, as part of their regulatory function, can target and inhibit the expression of genes, including SIRT1, leading to a decrease in its abundance or function.
This KER underscores the intricate regulatory mechanisms within cells, where miRNAs can modulate the expression of target genes and consequently influence cellular processes. Understanding these interactions contributes to a comprehensive grasp of how molecular events are interconnected and how changes in miRNA levels can impact downstream protein expression and cellular responses.

Evidence collection:
Employing a rigorous evidence collection strategy in line with OECD guidelines, the Key Event Relationship (KER) "Increase in miRNA levels leads to Decrease in SIRT1 levels" was systematically supported. Initiating with increased miRNA levels, comprehensive miRNA profiling utilizing techniques such as microarrays and next-generation sequencing provided direct evidence of altered miRNA expression in response to specific stimuli. These changes were correlated with the identification of putative miRNA binding sites in the SIRT1 gene's 3' untranslated region (UTR), elucidating the potential mechanistic basis for the subsequent SIRT1 downregulation.
To validate the subsequent decrease in SIRT1 levels, a combination of molecular techniques was employed. Western blotting and quantitative real-time polymerase chain reaction (qRT-PCR) assays were utilized to quantify SIRT1 protein and mRNA expression, respectively. Parallel studies involving cell lines, animal models, and human samples allowed for cross-validation and broadened the applicability of the relationship.
Mechanistic insights were further obtained through gain-of-function and loss-of-function experiments. miRNA mimics and inhibitors were employed to modulate miRNA levels and assess their effect on SIRT1 expression. Complementary studies explored the downstream signaling pathways linking miRNA-mediated regulation to SIRT1 downregulation, offering a mechanistic basis for the KER.
Real-world relevance was established by examining cases of miRNA dysregulation in response to environmental exposures or diseases. By integrating findings from diverse experimental models, mechanistic investigations, and relevant case studies, the evidence base for the KER "Increase in miRNA levels leads to Decrease in SIRT1 levels" was robustly constructed, aligned with OECD principles.

Biological plausibility:
There are several signaling pathways that establishing the role of increased miRNA expression in downregulating SIRT 1 gene few of which are listed as follows;
Butyrate–miR-22–SIRT1
Butyrate, a short-chain fatty acid, is produced by the intestinal microbiome via anaerobic fermentation and is subsequently absorbed by the hepatocytes (Besten et al., 2013). Butyrate has been demonstrated to cause apoptosis and reduce carcinogenesis in a variety of cancers (Tailor et al.,2014; Rahmani et al.,2002). Although butyrate has been shown to suppress SIRT1 gene expression in various cancers, this has yet to be proven in hepatocellular carcinoma (HCC) (Iglesias et al., 2007). In HCC, miR-22 was found to be downregulated, and its low levels aided carcinogenesis (Zhang et al.,2010). The Huh7 cells' in vitro proliferation was decreased by miR-22 expression, which activated apoptosis. In Huh7 cells, on the other hand, SIRT1 expression was high, which enhanced the expression of antioxidants such superoxide dismutase (SOD), allowing cell growth to continue (Chen et al.,2012). Butyrate upregulated miR-22 in Huh7 cells, which binds directly to the 3′UTR region of SIRT1 and suppresses its expression; this decreased SOD function and increased ROS generation, increasing caspase 3 and cytochrome c activity, and encouraging apoptosis (Pant et al .,2017).Furthermore, by downregulating SIRT1, miR22 increased PTEN and gsk-3 expression and downregulated β catenin and p-akt expression and thus may promote apoptosis and decrease HCC proliferation (Pant et al .,2017).
Notch3–SIRT1–LSD1–SOX2 Signaling Pathway
Lysine demethylase 1 (LSD1) is an epigenetic regulator responsible for demethylating various histones and controls the pluripotency of stem cells (Adamo et al.,2011; Whyte et al., 2012; Thambyrajah et al., 2016).
In comparison to normal hepatic parenchyma, HCC cells overexpress LSD1. Furthermore, LSD1 is highly expressed in LCSCs, where it regulates SOX2 gene transcription, promotes self-renewal and carcinogenesis, and is linked to a poor patient prognosis (Liu et al.,2018). LSD1 demethylated the SOX2 promoter, increasing its expression and improving LCSC stemness in a similar way to SIRT1 via DNMT3A. Acetylation suppresses LSD1's enzymatic activity and promotes its breakdown via UPP. SIRT1 enhanced the stability of LSD1 by deacetylating it . Notch signalling is essential for cell survival and proliferation (Bouras et al., 2008). Notch receptors are overexpressed in most HCCs, and their ligand expression has been linked to aggressive tumour characteristics (Tschaharganeh et al., 2013). The Wnt/-catenin pathway was activated by Notch, which enhanced HCC growth and metastasis (Wang et al.,2016; Wu et al .,2017). Notch signalling has also been demonstrated to increase CSC self-renewal. SIRT1 expression was enhanced by Notch3 signalling, which also promoted LDS1 deacetylation and activated LSD1 which consequently promotes LCSC self-renewal. The Notch3- dependent pathway was crucial for LCSC self-renewal and in vivo tumor dissemination.
MiR-133b is a tumour suppressor that has been found to be significantly decreased in a variety of malignancies (Hu et al.,2010). When compared to paired neighbouring normal tissue, miR-133b expression was shown to be lower in the majority of HCC samples (El-Halawany et al.,2015). Furthermore, overexpression of miR-133b in HepG2 cells inhibited HCC cell growth and invasion while promoting apoptosis (Tian et al.,2016). In nude mice with orthotopic HepG2 cell tumours, increase of miR-133b also reduced tumour growth. In human HCC cells, miR-133b targets SIRT1 and has an adverse relationship with it. Increased miR-133b expression significantly reduced SIRT1 mRNA and protein expression. Overall, miR-133b appears to have an anti-cancer effect in HCC cells through suppressing SIRT1 expression.
In Huh7 and HepG2 cell lines, inhibiting the SIRT1–SREBP pathway lowered proliferation and DNA synthesis, reduced lipid anabolism, and repressed tumorigenesis (Zhang et al.,2014).
MiR-486 inhibits HCC invasion and tumorigenicity by directly targeting and suppressing SIRT1 expression. This reduced the tumorigenic and chemo-resistant features of LCSCs and inhibited HCC invasion and tumorigenicity (Yan et al.,2019).
The miR-29 family inhibits tumour growth by targeting Mcl-1 and Bcl-2. MiR-29c inhibits hepatocytic SIRT1 and so has tumor-suppressing properties. Ectopic miR-29c expression suppressed cell growth by lowering SIRT1 expression. In hepatocytes, miR-29c directly targets and inhibits SIRT1 mRNA translation (Bae et al., 2014).
SIRT1 was downregulated at the mRNA and protein levels when miR-138 expression was increased. MiR-138 binds to the SIRT1 gene's 3′UTR unique complimentary site and inhibits SIRT1 expression directly, preventing HCC proliferation, migration, and invasion (Luo et al.,2017).When compared to the normal hepatic cell line L02, SIRT1 is overexpressed, while miR-138 levels are lowered in HepG2, SMMC7721, Bel7404, and HCCM3

Empirical evidence:
- In Jiang et al's study, the cellular function and molecular mechanism of miR2045p in hepatocellular cancer were investigated (HCC)(Jiang et al.,2016). Real-time reverse transcription polymerase chain reaction was used to analyze at SIRT1 mRNA and miR2045p. Western blotting was used to determine SIRT1 protein levels. To confirm colony formation, a cell proliferation assay was used. The invasion experiment was carried out using a transwell technique.
-Overexpression of miR2045p in human HCC cell lines (BEL7405 and QGY7701) resulted in cell death, increased apoptosis, and increased drug sensitivity. SIRT1 levels were inversely associated to miR2045p levels and were overexpressed in human HCC tissues. These findings suggest that miR204 5p and SIRT1 may play a role in the progression of HCC.
-Introducing miR20405p into BEL7405 and QGY7701 cells lowered SIRT1 mRNA and protein expression. These findings imply that in HCC cells, SIRT1 is a direct target of miR2045.
-It was also found that SIRT1 was negatively related to miR‐204‐5p expression in HCC tissues.
- Using real-time PCR and western blot assays, Luo et al discovered that miR-138 expression was low while sirtuin type 1 (Sirt1) mRNA expression was high in hepatocellular carcinoma tissues and cell lines, and that miR-138 functions were achieved by targeting Sirt1 using luciferase reporter gene vector and RNA immunoprecipitation assays(Luo et al .,2017).
-Using CCK-8 and BrdU tests, overexpression of miR-138 reduced Sirt1 expression and hindered cell growth.
-Forced production of Sirt1 in cells could partially reverse the inhibitory impact of miR-138. The study findings demonstrated that miR-138 plays a critical role in the regulation of hepatocellular carcinoma cell development via the miR-138/Sirt1 axis, and that miR-138 could be an important future target for hepatocellular carcinoma clinical therapy.
- Shen et al showed that downregulation of miR-199b is associated with distant metastasis in colorectal cancer via activation of SIRT1 and inhibition of CREB/KISS1 signalling(Shen et al., 2016).
- MiR-199b expression levels in six CRC cell lines in comparison to NCM460, a normal colorectal cell line. qRT-PCR detection of relative miR-199b expression after transfection with miR-199b mimics and its negative control (NC).After overexpression of miR-199b, the invasive capacity of SW480 and SW620 cells was examined using the Transwell test.The migratory ability of SW620 and SW480 cells was assessed using a wound healing test. Quantification was done by measuring the wound's smallest clearance distance.After overexpression of miR-199b, Western blot examination revealed the expression levels of invasion-related molecules MMP2 and MMP9, the epithelial-mesenchymal transition (EMT) marker E-cadherin, and Vimentin.The expression of miR-199b was shown to be adversely linked with SIRT1 in CRC specimens in the study. The effects of SIRT1 knockdown on biological behaviour were similar to those of miR-199b overexpression.Furthermore, Human Tumor Metastasis PCR Array revealed that KISS1 was one of SIRT1's downstream targets. SIRT1 silencing increased the acetylation of the transcription factor CREB, which increased KISS1 expression. The latter was activated further by attaching to the KISS1 promoter, which resulted in transcription.
-According to the findings, miR-199b modulates the SIRT1/CREB/KISS1 signalling pathway and could be used as a prognostic marker or a novel treatment target for CRC patients.
- A study by Tian et al found that MicroRNA-133b targets Sirt1 and suppresses hepatocellular carcinoma cell progression(Tian et al., 2016).qRT-PCR was used to examine miR-133b expression levels in 37 cases of primary hepatoma carcinoma tissues and their surrounding normal equivalents.Sirt1 is a direct target of miR-133b, and its expression in HCC is inversely linked with that of miR-133b.After transfecting the miR-133b expression plasmid into HepG2 and SMMC7721 cells, Sirt1 expression was elevated, indicating that the effect of miR-133b on HCC cells is dependent on Sirt1 repression. In comparison to the control group of HCC cells pretreated with miR-133b overexpression vector, transfection of the Sirt1 overexpression vector restored Sirt1 protein levels.Restoring Sirt1 partially reverses the effect of up-regulation of miR-113b on HCC cell proliferation, invasion, and apoptosis in vitro.
- In liver cancer, Yan et al discovered that MicroRNA 486 5p acts as a tumour suppressor of proliferation and cancer stem-like cell characteristics by targeting Sirt1(Yan et al.,2019).
-The qPCR analysis revealed that miR 486 decreased Sirt1 expression in HepG2 and PLC cells. Transfection of a miR 486 inhibitor, on the other hand, enhanced Sirt1 mRNA levels.
-The study focused primarily on Sirt1 as a miR 486 target gene. A luciferase assay in 293T cells was used to further investigate the connection between miR 486 and Sirt1 3'UTR. The Dual Luciferase Assay System was used to detect luciferase activity in cells co transfected with miR 486 mimics or NC using the pGL3-Sirt1-3'UTR vector or pGL3 basic vector. Sirt1-3'UTR reporter firefly luciferase activity was considerably reduced by co-transfection with miR 486 mimics, but not by the pGL3 reporter. Western blot analysis revealed that in the miR 486 overexpression group, Sirt1 was downregulated. Furthermore, IHC labelling revealed that Sirt1 expression was downregulated in tumour tissues produced from miR 486 overexpression cells.
- Zhang et al reported that MicroRNA-22 functions as a tumor suppressor by targeting SIRT1 in renal cell carcinoma (Zhang et al., 2016).
-Real-time quantitative RT-PCR was used to determine the miR-22 expression pattern (qRT-PCR).
-Quantitative real-time PCR results revealed that miR-22 was considerably downregulated in RCC samples compared to non-cancerous tissues, and this was related with tumour stage and lymph node metastasis.In vitro, forced overexpression of miR-22 decreased proliferation, migration, and invasion, as well as promoted cell death, and suppressed tumour growth in vivo, according to a functional investigation.In addition, a luciferase reporter test showed SIRT1 as a direct target of miR-22.
-MiR-22 overexpression suppressed epithelial-mesenchymal transition via activating p53 and its downstream targets p21 and PUMA, as well as the apoptosis markers CASP3 and PARP (EMT). These findings revealed that miR-22 acted as a tumour suppressor in RCC and inhibited RCC growth and metastasis by directly targeting SIRT1, implying an unique therapeutic role for RCC treatment.
- Astragalus Polysaccharides(APS) inhibits Tumorigenesis and Lipid Metabolism Through the miR-138-5p/SIRT1/SREBP1 Pathway in Prostate Cancer ( Guo et al.,2020).APS was discovered to suppress the proliferation and invasion of PCa cells in vitro and in vivo in a dose- and time-dependent manner in the current investigation.Under APS exposure, SIRT1 expression was significantly decreased, according to microarray results.
-SIRT1 knockdown enhances AMPK/SREBP1 signalling and its related target genes considerably.
- Bae et al reported that MicroRNA-29c functions as a tumor suppressor by direct targeting oncogenic SIRT1 in hepatocellular carcinoma(Bae et al., 2014).
-In this study, SIRT1 expression in a subset of HCCs was performed.
-The study found that overexpression of SIRT1 increased HCC cell proliferation by inactivating p21Cip1, p27Kip1, and p15INK4B, as well as activating CDK2, CDK6, cyclin D3, and cyclin D1.
-In addition, miRNA expression profiling was used to explore for deregulated miRNAs in HCC, and five miRNAs targeting SIRT1 were shown to be highly downregulated in the disease.
-The liver cancer cell lines SNU-182, HepG2, and Hep3B grew slower when SIRT1 was knocked off.
-miR-29c inhibits SIRT1 mRNA translation in the liver, acting as a tumour suppressor. In the rescue experiment, SIRT1-expressing plasmid (pcDNA3.1- SIRT1-His) or Mock (empty vector, pcDNA3.1-His) were introduced into SNU-182 cell lines in the presence or absence of ectopic miR-29c expression. MiR-29c mimic (miR-29c) and 30 UTR-negative SIRT1 expression plasmids were transfected into cells (pcDNA3.1-SIRT1-His).
-After 48 h of transfection, endogenous SIRT1, not ectopically expressed SIRT1 (SIRT1-His), was suppressed by ectopic miR-29c transfection as found in Western blot analysis .
-Anti-growth effect of ectopic miR-29c was attenuated by co-transfection of SIRT1-expressing plasmid
- In a study by Zhou et al,the miR-34a overexpression vector or scramble control was transfected into human Hep3B and Huh7 cell lines(Zhou et al 2017).
-To determine the impact of miR-34a expression on HCC cell invasion and migration, researchers performed Transwell assays, Matrigel, and wound healing experiments.
-Using quantitative reverse transcription polymerase chain reaction, the expression of miR-34a and the mRNA expression of other related proteins was discovered, and protein levels were determined using western blot analysis.
-MiR-34a expression was considerably downregulated in Hep3B and Huh7 cells compared to the control, however this was reversed by transfection with exogenous miR-34a.
-Overexpression of miR-34a increased the expression of sirtuin 1 while decreasing the amount of acetylate-p53.
- Study by Fu et al concluded that MiRNA-200a induce cell apoptosis in renal cell carcinoma by directly targeting SIRT1(Fu et al.,2018).The expression of miR-200a was found to be considerably lower in renal cell carcinoma (RCC) specimens and RCC cell lines in the study. In RCC cell lines, restoring miR-200a decreased cell growth, halted cell cycle progression, and accelerated cell death.
-Sirtuin 1 (SIRT1) was identified as one of the downregulated proteins after miR-200a overexpression in 786-O cells using qRT-PCR array technique. SIRT1 was confirmed as a direct target of miR-200a after a second assay using a luciferase reporter system. Furthermore, knocking down SIRT1 with siRNA could partially mimic the effects of miR-200a overexpression.
-Overexpression of truncated SIRT1 (without an endogenous 30 -UTR) on 786-O cells, on the other hand, may rescue the effect of miR-200a overexpression, suggesting that the SIRT1 30 -UTR is preferentially targeted by miR-200a.
-These findings add to the growing body of data for the miR-200a's tumor-suppressive effect in RCC, as well as establishing a novel regulatory mechanism that could play a role in SIRT1 overexpression in RCC.
- Study by Lian et al performed Quantitative real-time PCR analysis to detect the expression of microRNA-128 (miR-128) in tissues from patients with CRC and CRC cell lines. The effect of miR-128 on Tumor necrosis factor-related apoptosis-inducing ligand (TRAIL), an anti-tumor medication, caused cytotoxicity against CRC cell lines was assessed using MTT assays (Lian et al.,2018).
-Flow cytometry was used to detect the distribution of death receptor 5 (DR5) and the formation of reactive oxygen species (ROS).Western blot, flow cytometry, and luciferase reporter assays were used to look into the mechanism and pathway of miR-128-induced apoptosis in TRAIL-treated CRC cells.
-MiR-128 expression was found to be downregulated in CRC tumour tissues as well as CRC cell lines in vitro. MiR-128 overexpression made CRC cells more susceptible to TRAIL-induced cytotoxicity through triggering apoptosis. MiR-128 directly targeted sirtuin 1 (SIRT1) in CRC cells, according to bioinformatics, western blot analysis, and luciferase reporter tests. Overexpression of miR128 reduced SIRT1 expression, which increased ROS generation in TRAIL-treated CRC cells.
This increase of ROS subsequently induced DR5 expression, and thus increased TRAIL-induced apoptosis in CRC cells.
- A study by Guan et al confirmed SIRT1 as a direct target of miR-30a by measuring SIRT1 expression in lung cancer cells following overexpression or knockdown of miR-30a and using a luciferase assay (Guan et al.,2017).
-In vitro and in vivo, miR-30a decreased lung cancer cell proliferation, invasion, and increased apoptosis through inhibiting SIRT1.This research discovered a new regulatory axis in which miR-30a and SIRT1 control lung cancer cell proliferation, invasion, and apoptosis, as well as lung carcinogenesis. After overexpression or knockdown of miR-30a, two human lung cancer cell lines (A549 and H1975) were employed to confirm the direct link between miR-30a and SIRT1.Cellular levels of miR-30a were greatly elevated in A549 and H1975 cells transfected with miR-30a mimics and dramatically decreased in cells transfected with miR-30a inhibitor, as expected.As a result, overexpression of miR-30a dramatically decreased SIRT1 protein expression in A549 and H1975 cells, whereas the miR-30a inhibitor considerably boosted SIRT1 protein levels in lung cancer cells. The studies were repeated, and the expression of SIRT1 mRNA after transfection was evaluated to see how much miR-30a influenced SIRT1 expression. The level of SIRT1 mRNA was unaffected by overexpression or knockdown of miR-30a.
- In cells co-transfected with luciferase reporter plasmid and miR-30a mimics, luciferase activity was drastically reduced. Then, to delete the expected miR-30a binding site, point mutations were induced into the SIRT1 3′-UTR binding region. The overexpression or knockdown of miR30a has no effect on this mutant luciferase reporter. This finding revealed that the binding sites play a significant role in miR-30a-SIRT1 mRNA interaction.
- Yang et al suggested Down-Regulation of miR-221 and miR-222 Restrain Prostate Cancer Cell Proliferation and Migration That Is Partly Mediated by Activation of SIRT1(Yang et al.,2014).
- When compared to LNCap cells, PC-3 cells had higher levels of miR-221 and miR-222 expression. The proliferation and migration rates of PC-3 cells dropped after miR-221 or miR-222 expression was inhibited, but the apoptosis rate rose. Furthermore, after cells were transfected with miR-221 or miR-222 inhibitors, SIRT1 protein was up-regulated. In comparison to the controls, cells transfected with siSIRT1 demonstrated greater migration and a lower rate of apoptosis, but no significant influence on cell proliferation. Although there was a negative connection between miR-221 and SIRT1, no direct target relationship was discovered. These findings show that miR-221 and miR-222 are abundant in PC-3 cells. In prostate cancer cells, inhibiting these proteins reduces cell proliferation and migration while increasing apoptosis. Upregulation of SIRT1 may be responsible for these effects.

Uncertainties and inconsistencies:
Not specific.

Known modulating factors:
SIRT1 has been found to have a number of endogenous and external regulators. SIRT1 activity is naturally inhibited by the protein encoded by deleted in breast cancer 1 (DBC1). DBC1 forms a tumour suppressor complex with SIRT1, but knocking out DBC1 increases SIRT1 activity, promoting tumorigenesis. The small molecule resveratrol was the first to be discovered to regulate SIRT1 activity and extend life span. After the effect of resveratrol upon SIRT1 was characterized, high throughput screening was used to find other small molecule activators of SIRT.

Quantitative understanding:
| Method/ measurement reference | Reliability | Strength of evidence | Assay fit for purpose | Repeatability/ reproducibility | Direct measure
Human tissues | qRT-PCR,Western blotting,Luciferase reporter assay Micro-array | Yes | Strong | Yes | Yes | Yes
Human cell lines | Micro-array, qRT-PCR,Western blotting, Luciferase reporter assay Micro-array | Yes | Strong | Yes | Yes | Yes
Mouse(A1) | qRT-PCR,Western blotting,Luciferase reporter assay,ELISA,cell culture | Yes | Moderate | Yes | Yes | Yes

Response-response relationship:
No specific pattern of response response relationship was observed.

Time scale:
In study by Jiang et al, it was shown that miR‐204‐5p targeting SIRT1 regulates hepatocellular carcinoma progression. The results were noted within 48 hours during the experiment (Jiang et al., 2016).

Feedback loops:
p53-miR-34a–SIRT1 Signaling Pathway
0404 is a DNA-damaging substance that has no cytotoxic effects on human hepatocytes that aren't malignant. In an in vivo HepG2 HCC model, 0404 caused apoptosis and inhibited proliferation. P53 WT HepG2 cells, on the other hand, were more susceptible to 0404 than p53 mutant Huh7 cell lines (Xia et al.,2017). P53 influences the expression of several miRs. As a result, a large number of miRs target the 3′UTR region of the p53 mRNA. As a result, p53 and miRs could establish a feedback loop (Zhang et al., 2015). The miR-34 family has been identified as the most common p53-induced miRs and is commonly suppressed in diverse malignancies (Xiao et al.,2014, Lou et al.,2015). In HCC cells, miR-34a increased p53 transcription and acetylation while also inducing apoptosis. 0404 enhanced p53 and miR-34a expression, elevated acetylated p53, and downregulated SIRT1 protein expression in HepG2 but not Huh7 cell lines, inhibiting HCC growth (Xiao et al.,2014).
In HCC, the lncRNA metastasis associated lung adenocarcinoma transcript 1 (MALAT1) is highly expressed, promoting development and invasion. MALAT1 stimulates the formation of HCC CSCs by activating the mechanistic target of rapamycin (mTOR) signalling pathway (Malakar et al.,2017;Yuan et al 2016). MiR-204, in contrast to MALAT1, promotes apoptosis by activating p53 and suppressing Bcl-2, an anti-apoptotic protein (Ryan et al.,2012 ). Cancer stemness and EMT were also suppressed by miR-204, which increased chemosensitivity (Ryan et al.,2012 ;Sacconi et al.,2012). MALAT1 expression, on the other hand, was negatively linked with miR-204 levels. MALAT1 binds to miR-204 and inhibits its expression by binding directly to it (Hou et al., 2017). SIRT1 appears to play a key role in the interaction between MALAT1 and miR-204. SIRT1 is recognised to play a role in HCC EMT, migration, and invasion. MiR-204 specifically targets SIRT1 and silences it (Hou et al.,2017).
However, because SIRT1 and MALAT1 bind to the same miR-204 region, MALAT1 may compete with SIRT1 for miR204 binding, reducing miR-204-induced SIRT1 suppression. Overall, MALAT1 inhibited miR-204 activity, resulting in an elevation in SIRT1, which encouraged HCC migration and invasion (Hou et al., 2017). MALAT1 inhibition reduced the aggressiveness of HCC, making it a possible therapeutic target (Hou et al., 2017).

Taxonomic applicability:
The key event relationship was observed in humans,animals irrespective of gender and life stage specificity.

References:
Adamo, A., Barrero, M. J., & Izpisua Belmote, J. C. (2011). LSD1 and pluripotency: a new player in the network. Cell Cycle, 10(19), 3215-3216.
Bae, H. J., Noh, J. H., Kim, J. K., Eun, J. W., Jung, K. H., Kim, M. G., ... & Nam, S. W. (2014). MicroRNA-29c functions as a tumor suppressor by direct targeting oncogenic SIRT1 in hepatocellular carcinoma. Oncogene, 33(20), 2557-2567.
Bai, X. Z., Zhang, J. L., Liu, Y., Zhang, W., Li, X. Q., Wang, K. J., ... & Hu, D. H. (2018). MicroRNA-138 aggravates inflammatory responses of macrophages by targeting SIRT1 and regulating the NF-κB and AKT pathways. Cellular Physiology and Biochemistry, 49(2), 489-500.
den Besten, G. K. van Eunen AK Groen K. Venema DJ Reijngoud, and Bakker BM 2013. The role of short-chain fatty acids in the interplay between diet, gut microbiota, and host energy metabolism. j. Lipid Res, 54, 2325-2340.
Bouras, T., Pal, B., Vaillant, F., Harburg, G., Asselin-Labat, M. L., Oakes, S. R., ... & Visvader, J. E. (2008). Notch signaling regulates mammary stem cell function and luminal cell-fate commitment. Cell stem cell, 3(4), 429-441.
Chen, H. C., Jeng, Y. M., Yuan, R. H., Hsu, H. C., & Chen, Y. L. (2012). SIRT1 promotes tumorigenesis and resistance to chemotherapy in hepatocellular carcinoma and its expression predicts poor prognosis. Annals of surgical oncology, 19(6), 2011-2019.
El-Halawany, M. S., Ismail, H. M., Zeeneldin, A. A., Elfiky, A., Tantawy, M., Kobaisi, M. H., ... & Abdel Wahab, A. H. A. (2015). Investigating the pretreatment miRNA expression patterns of advanced hepatocellular carcinoma patients in association with response to TACE treatment. BioMed research international, 2015.
Fu, H., Song, W., Chen, X., Guo, T., Duan, B., Wang, X., ... & Zhang, C. (2018). MiRNA-200a induce cell apoptosis in renal cell carcinoma by directly targeting SIRT1. Molecular and cellular biochemistry, 437(1), 143-152.
Guo, S., Ma, B., Jiang, X., Li, X., & Jia, Y. (2020). Astragalus polysaccharides inhibits tumorigenesis and lipid metabolism through miR-138-5p/SIRT1/SREBP1 pathway in prostate cancer. Frontiers in Pharmacology, 11, 598.
Guan, Y., Rao, Z., & Chen, C. (2018). miR-30a suppresses lung cancer progression by targeting SIRT1. Oncotarget, 9(4), 4924.
Hou, Z., Xu, X., Zhou, L., Fu, X., Tao, S., Zhou, J., ... & Liu, S. (2017). The long non-coding RNA MALAT1 promotes the migration and invasion of hepatocellular carcinoma by sponging miR-204 and releasing SIRT1. Tumor Biology, 39(7), 1010428317718135.
Hu, G., Chen, D., Li, X., Yang, K., Wang, H., & Wu, W. (2010). miR-133b regulates the MET proto-oncogene and inhibits the growth of colorectal cancer cells in vitro and in vivo. Cancer biology & therapy, 10(2), 190-197.
Jiang, G., Wen, L., Zheng, H., Jian, Z., & Deng, W. (2016). miR‐204‐5p targeting SIRT1 regulates hepatocellular carcinoma progression. Cell biochemistry and function, 34(7), 505-510.
Lian, B., Yang, D., Liu, Y., Shi, G., Li, J., Yan, X., ... & Zhang, R. (2018). miR-128 targets the SIRT1/ROS/DR5 pathway to sensitize colorectal cancer to TRAIL-induced apoptosis. Cellular Physiology and Biochemistry, 49(6), 2151-2162.
Liu, C., Liu, L., Chen, X., Cheng, J., Zhang, H., Zhang, C., ... & Qian, C. (2018). LSD1 stimulates cancer-Associated fibroblasts to drive Notch3-Dependent self-Renewal of liver cancer stem–like cells. Cancer research, 78(4), 938-949.
Lou, G., Liu, Y., Wu, S., Xue, J., Yang, F., Fu, H., ... & Chen, Z. (2015). The p53/miR-34a/SIRT1 positive feedback loop in quercetin-induced apoptosis. Cellular Physiology and Biochemistry, 35(6), 2192-2202.
Luo, J., Chen, P., Xie, W., & Wu, F. (2017). MicroRNA-138 inhibits cell proliferation in hepatocellular carcinoma by targeting Sirt1. Oncology reports, 38(2), 1067-1074.
Malakar, P., Shilo, A., Mogilevsky, A., Stein, I., Pikarsky, E., Nevo, Y., ... & Karni, R. (2017). Long noncoding RNA MALAT1 promotes hepatocellular carcinoma development by SRSF1 upregulation and mTOR activation. Cancer research, 77(5), 1155-1167.
Pant, K., Yadav, A. K., Gupta, P., Islam, R., Saraya, A., & Venugopal, S. K. (2017). Butyrate induces ROS-mediated apoptosis by modulating miR-22/SIRT-1 pathway in hepatic cancer cells. Redox Biology, 12, 340-349.
Rada-Iglesias, A., Enroth, S., Ameur, A., Koch, C. M., Clelland, G. K., Respuela-Alonso, P., ... & Wadelius, C. (2007). Butyrate mediates decrease of histone acetylation centered on transcription start sites and down-regulation of associated genes. Genome research, 17(6), 708-719.
Rahmani, M., Dai, Y., & Grant, S. (2002). The histone deacetylase inhibitor sodium butyrate interacts synergistically with phorbol myristate acetate (PMA) to induce mitochondrial damage and apoptosis in human myeloid leukemia cells through a tumor necrosis factor-α-mediated process. Experimental cell research, 277(1), 31-47.
Ryan, J., Tivnan, A., Fay, J., Bryan, K., Meehan, M., Creevey, L., ... & Stallings, R. L. (2012). MicroRNA-204 increases sensitivity of neuroblastoma cells to cisplatin and is associated with a favourable clinical outcome. British journal of cancer, 107(6), 967-976.
Sacconi, A., Biagioni, F., Canu, V., Mori, F., Di Benedetto, A., Lorenzon, L., ... & Blandino, G. (2012). miR-204 targets Bcl-2 expression and enhances responsiveness of gastric cancer. Cell death & disease, 3(11), e423-e423.
Shen, Z. L., Wang, B., Jiang, K. W., Ye, C. X., Cheng, C., Yan, Y. C., ... & Wang, S. (2016). Downregulation of miR-199b is associated with distant metastasis in colorectal cancer via activation of SIRT1 and inhibition of CREB/KISS1 signaling. Oncotarget, 7(23), 35092.
Tailor, D., Hahm, E. R., Kale, R. K., Singh, S. V., & Singh, R. P. (2014). Sodium butyrate induces DRP1-mediated mitochondrial fusion and apoptosis in human colorectal cancer cells. Mitochondrion, 16, 55-64.
Tian, Z., Jiang, H., Liu, Y., Huang, Y., Xiong, X., Wu, H., & Dai, X. (2016). MicroRNA-133b inhibits hepatocellular carcinoma cell progression by targeting Sirt1. Experimental cell research, 343(2), 135-147.
Thambyrajah, R., Mazan, M., Patel, R., Moignard, V., Stefanska, M., Marinopoulou, E., ... & Lacaud, G. (2016). GFI1 proteins orchestrate the emergence of haematopoietic stem cells through recruitment of LSD1. Nature cell biology, 18(1), 21-32.
Tschaharganeh, D. F., Chen, X., Latzko, P., Malz, M., Gaida, M. M., Felix, K., ... & Breuhahn, K. (2013). Yes-associated protein up-regulates Jagged-1 and activates the Notch pathway in human hepatocellular carcinoma. Gastroenterology, 144(7), 1530-1542.
Wang, R., Sun, Q., Wang, P., Liu, M., Xiong, S., Luo, J., ... & Cheng, B. (2016). Notch and Wnt/β-catenin signaling pathway play important roles in activating liver cancer stem cells. Oncotarget, 7(5), 5754.
Whyte, W. A., Bilodeau, S., Orlando, D. A., Hoke, H. A., Frampton, G. M., Foster, C. T., ... & Young, R. A. (2012). Enhancer decommissioning by LSD1 during embryonic stem cell differentiation. Nature, 482(7384), 221-225.
Wu, C. X., Xu, A., Zhang, C. C., Olson, P., Chen, L., Lee, T. K., ... & Wang, X. Q. (2017). Notch inhibitor PF-03084014 inhibits hepatocellular carcinoma growth and metastasis via suppression of cancer stemness due to reduced activation of Notch1–Stat3. Molecular cancer therapeutics, 16(8), 1531-1543.
Xiao, Z., Li, C. H., Chan, S. L., Xu, F., Feng, L., Wang, Y., ... & Chen, Y. (2014). A small-molecule modulator of the tumor-suppressor miR34a inhibits the growth of hepatocellular carcinoma. Cancer research, 74(21), 6236-6247.
Lou, G., Liu, Y., Wu, S., Xue, J., Yang, F., Fu, H., ... & Chen, Z. (2015). The p53/miR-34a/SIRT1 positive feedback loop in quercetin-induced apoptosis. Cellular Physiology and Biochemistry, 35(6), 2192-2202.
Yan, X., Liu, X., Wang, Z., Cheng, Q., Ji, G., Yang, H., ... & Pei, X. (2019). MicroRNA-486-5p functions as a tumor suppressor of proliferation and cancer stem-like cell properties by targeting Sirt1 in liver cancer. Oncology reports, 41(3), 1938-1948.
Yang, X., Yang, Y., Gan, R., Zhao, L., Li, W., Zhou, H., ... & Meng, Q. H. (2014). Down-regulation of mir-221 and mir-222 restrain prostate cancer cell proliferation and migration that is partly mediated by activation of SIRT1. PloS one, 9(6), e98833.
Yuan, P., Cao, W., Zang, Q., Li, G., Guo, X., & Fan, J. (2016). The HIF-2α-MALAT1-miR-216b axis regulates multi-drug resistance of hepatocellular carcinoma cells via modulating autophagy. Biochemical and biophysical research communications, 478(3), 1067-1073.
Zhang, H., Feng, Z., Huang, R., Xia, Z., Xiang, G., & Zhang, J. (2014). MicroRNA-449 suppresses proliferation of hepatoma cell lines through blockade lipid metabolic pathway related to SIRT1. International journal of oncology, 45(5), 2143-2152.
Zhang, J., Yang, Y., Yang, T., Liu, Y., Li, A., Fu, S., ... & Zhou, W. (2010). microRNA-22, downregulated in hepatocellular carcinoma and correlated with prognosis, suppresses cell proliferation and tumourigenicity. British journal of cancer, 103(8), 1215-1220.
Zhang, S., Zhang, D., Yi, C., Wang, Y., Wang, H., & Wang, J. (2016). MicroRNA-22 functions as a tumor suppressor by targeting SIRT1 in renal cell carcinoma. Oncology reports, 35(1), 559-567.
Zhang, Y., Dai, J., Deng, H., Wan, H., Liu, M., Wang, J., ... & Tang, H. (2015). miR-1228 promotes the proliferation and metastasis of hepatoma cells through a p53 forward feedback loop. British journal of cancer, 112(2), 365-374.
Zhou, J., Zhou, W., Kong, F., Xiao, X., Kuang, H., & Zhu, Y. (2017). microRNA-34a overexpression inhibits cell migration and invasion via regulating SIRT1 in hepatocellular carcinoma Corrigendum in/10.3892/ol. 2019.11048. Oncology letters, 14(6), 6950-6954.